AXIN1 (axin 1)
Homo sapiens, PhosphoSitePlus regulatory sites

Protein type: Adaptor/scaffold; Tumor suppressor
UniProt: O15169-2

Modified sites with a known effect (6):
- S75 phosphorylation: LGYEPEGsASPTPPY | domain AXIN1_TNKS_BD | process: transcription, inhibited | protein binding: GSK3B (induced) | PMID 17318175
- S77 phosphorylation: YEPEGSAsPTPPYLK | domain AXIN1_TNKS_BD | process: transcription, inhibited | protein binding: GSK3B (induced) | PMID 17318175
- S217 phosphorylation: YTRTGSEsPKVCSDQ | process: transcription, inhibited | protein binding: GSK3B (induced) | PMID 17318175
- S469 phosphorylation: AHEENPEsILDEHVQ | domain Axin_b-cat_bind | process: transcription, inhibited | protein binding: GSK3B (induced) | PMID 17318175
- K789 ubiquitylation: GSYRYYFkKVSDEFD | domain DIX | function: molecular association, regulation | process: signaling pathway regulation | protein binding: LRP5 (disrupted); LRP6 (disrupted) | note: regulates Wnt/beta-catenin signaling, inhibits LRP6 phosphorylation | PMID 23959799
- K821 ubiquitylation: FEEKIIGkVEKVD__ | domain DIX | function: molecular association, regulation | process: signaling pathway regulation | protein binding: LRP5 (disrupted); LRP6 (disrupted) | note: regulates Wnt/beta-catenin signaling, inhibits LRP6 phosphorylation | PMID 23959799
